C1x-C8y:*-O6a:C8y+O2x-C8y+O7x
KEGG reaction class RC02039 (atom-type changes at the reaction centre, the different atoms and the matched atoms)

Substrate-product pairs
Anhydroglycinol / Coumestrol

Reactions
Anhydroglycinol <=> Coumestrol (R07726)
